Bacteriochlorophyllide c (cpd19431) in ModelSEED biochemistry

formula C31H28MgN4O4R2, charge 0; SMILES *C1=C(C)/C2=C/c3c(C(C)O)c(C)c4[n]3[Mg][n]3c(c(*)c5c3C(=CC5=O)C3=NC(=C4C)[C@@H](C)[C@@H]3CCC(=O)[O-])C=C1[NH2+]2

KEGG C18161

Formed in:
- S-Adenosyl-L-methionine + Bacteriochlorophyllide d <=> S-Adenosyl-homocysteine + H+ + Bacteriochlorophyllide c (rxn15933, EC 2.1.1.-)
Consumed in:
- H+ + Farnesyldiphosphate + Bacteriochlorophyllide c <=> PPi + Bacteriochlorophyll c (rxn15934, EC 2.5.1.-)